Compound: N2-Malonyl-D-tryptophan
KEGG compound C03414

Properties:
Formula: C14H14N2O5
Exact mass: 290.0903
Mol weight: 290.27

Reactions:
Malonyl-CoA + D-Tryptophan <=> CoA + N2-Malonyl-D-tryptophan (R02482, EC 2.3.1.112)

Cross-references:
PubChem: 6243
ChEBI: 15874
J-GLOBAL: J2.742.352C
